SOCS1
Type: protein
Organism: Homo sapiens
Identifier: O15524
Protein name: Suppressor of cytokine signaling 1

Targets:
1. SOCS1 down-regulates IFNG (indirect). PMID 21628332
2. SOCS1 down-regulates Proliferation (phenotype) (indirect). PMID 24890514
3. SOCS1 up-regulates the activity of VCB-Cul2 (complex) by binding. PMID 10747851
4. SOCS1 down-regulates IFNGR1 by binding. PMID 18708154
5. SOCS1 down-regulates IRAK1 by binding. PMID 12433373
6. SOCS1 down-regulates JAK1 by binding. PMID 23663276, PMID 11133764
7. SOCS1 down-regulates the activity of JAK3 by binding. PMID 21508344
8. SOCS1 destabilizes VAV1 by binding. PMID 10747851
9. SOCS1 represses the expression of STAT1 by transcriptional regulation (indirect). PMID 16628196
10. SOCS1 destabilizes JAK2 by ubiquitination. PMID 14522994